MNXR176255: RXN-12065.c

Reaction: (Z)-phenylacetaldehyde oxime (MNXM1108059) = N-benzylformamide (MNXM3065)
Mass and charge balanced.
Compounds:
- (Z)-phenylacetaldehyde oxime (MNXM1108059; chebi:50723), C8H9NO, charge 0, SMILES O/N=C\CC1=CC=CC=C1
- N-benzylformamide (MNXM3065; chebi:41117), C8H9NO, charge 0, SMILES O=CNCC1=CC=CC=C1

The same reaction in each source database:
- ModelSEED rxn22371 (RXN-12065.c): N-Benzylformamide = (Z)-Phenylacetaldehyde oxime
